SPAG9: pathway-derived functional interactions
Reactome functional interaction network. Organism: Homo sapiens.

SPAG9 inhibits (-) [inhibition, same complex, shared input] KLC1.
SPAG9 is acted on by [catalysis] MAP2K6.
SPAG9 is functionally linked, without direction, to [same complex, same reaction, shared input] ARF6.
SPAG9 is functionally linked, without direction, to [same complex, shared input] ABL1, BNIP2, BOC, CDC42, CDH15, CDH2, CDON, CTNNA1, CTNNA2, CTNNB1, MAPK11, MAPK12, MAPK14.